On‐Surface Formation of Cyano‐Vinylene Linked Chains by Knoevenagel Condensation
On‐Surface Formation of Cyano‐Vinylene Linked Chains by Knoevenagel Condensation. Kwan Ho Au‐Yeung, et al. Chemistry. 2021 Dec 9;27(69):17336-17340. PMC9298206, SF1

Schematic formation of CN‐substituted phenylene vinylene chains on surface under UHV conditions. a) Reaction pathway for the Knoevenagel condensation. b) Proposed schematic illustration of the Knoevenagel condensation reaction on the Au(111) surface. i) Thermal deposition of the precursors on Au(111). ii) Diffusion of the precursors. iii) Annealing of the surface to activate coupling and condensation. Intermediate linkages are formed. iv) Chains undergo dehydration, and the water molecules spontaneously desorb from the surface upon annealing. v) Final products (See Supporting Information for the synthesis steps).
